Mechanical forces in lymphatic vessel development: Focus on transcriptional regulation
Mechanical forces in lymphatic vessel development: Focus on transcriptional regulation. Naoto Ujiie, et al. Front Physiol. 2022;13:1066460. PMC9685408, F2

Epigenetic regulation in lymphangiogenesis. Epigenetic regulation regarding lymphatic development is mediated in LECs as follows: 1) Chd4 is functionally associated with the Hippo signaling pathway and downregulates Prox1 expression together with Hippo pathway final effectors YAP/TAZ; 2) Dot1l promotes transcription by histone methylation of chromatin; 3) Acetyl coenzyme A is used by the histone acetyltransferase p300 that interacts with Prox1 to acetylate histones. ETS 1/2 participates in VEGFR3 gene expression by recruiting the histone acetyltransferase p300 to the VEGFR3 locus and leading to histone acetylation. LEC, lymphatic endothelial cell.

Automatic matches of the figure's words to Homo sapiens gene names (unchecked): CHD4, ETS1, ETS2, PROX1, SOX18, FOXC2, SOX17
Automatic matches of the figure's words to Mus musculus gene names (unchecked): Chd4, Ets1, Ets2, Prox1, Sox18, Foxc2, Sox17, lec
